Regulator: RPL5
Type: protein
Organism: Homo sapiens
Identifier: P46777
Protein name: Large ribosomal subunit protein uL18

Targets:
1. RPL5 up-regulates TP73 by binding. PMID 25301064
2. RPL5 is a component of 60S cytosolic large ribosomal subunit (complex). PMID 25901680